The proposed biosynthetic pathways from acetyl-CoA to torularhodin and Beta-carotene in R
Genomics and lipidomics analysis of the biotechnologically important oleaginous red yeast Rhodotorula glutinis ZHK provides new insights into its lipid and carotenoid metabolism. Chun-Ji Li, et al. BMC Genomics. 2020;21:834. PMC7690147, Fig. 6

Schematic of the proposed biosynthetic pathways from acetyl-CoA to torularhodin and β-carotene in R. glutinis ZHK. These genes-encoding proteins annotated by orthology for enzymes which can catalyze pathway steps. Carotenogenic pathway: CrtE: GGPP synthase, CrtYB: bifunctional lycopene cyclase/phytoene synthase, CrtI: phytoene desaturase. Metabolites are shown in bold, while the enzymes responsible for relative bioconversions are indicated in italics at corresponding arrows
